Organism: Yersinia enterocolitica serotype O:8 / biotype 1B (strain NCTC 13174 / 8081)

Sub-pathway: L-valine from pyruvate
Step 2 of 4: Ketol-acid reductoisomerase (NADP(+)), gene ilvC (YE0155), UniProt A1JI57, EC 1.1.1.86
  (2R)-2,3-dihydroxy-3-methylbutanoate + NADP(+) = (2S)-2-acetolactate + NADPH + H(+) [RHEA:22068]
  (2R,3R)-2,3-dihydroxy-3-methylpentanoate + NADP(+) = (S)-2-ethyl-2-hydroxy-3-oxobutanoate + NADPH + H(+) [RHEA:13493]
  Cofactors: Mg(2+)
  Function: Involved in the biosynthesis of branched-chain amino acids (BCAA). Catalyzes an alkyl-migration followed by a ketol-acid reduction of (S)-2-acetolactate (S2AL) to yield (R)-2,3-dihydroxy-isovalerate. In the isomerase reaction, S2AL is rearranged via a Mg-dependent methyl migration to produce 3-hydroxy-3-methyl-2-ketobutyrate (HMKB). In the reductase reaction, this 2-ketoacid undergoes a metal-dependent reduction by NADPH to yield (R)-2,3-dihydroxy-isovalerate.
  Evidence for the pathway: by sequence model
Step 3 of 4: Dihydroxy-acid dehydratase, gene ilvD (YE0151), UniProt A1JI53, EC 4.2.1.9
  (2R)-2,3-dihydroxy-3-methylbutanoate => 3-methyl-2-oxobutanoate + H2O [RHEA:24809]
  (2R,3R)-2,3-dihydroxy-3-methylpentanoate => (S)-3-methyl-2-oxopentanoate + H2O [RHEA:27694]
  Cofactors: [2Fe-2S] cluster, Mg(2+)
  Evidence for the pathway: by sequence model

Pathway: L-valine biosynthesis (amino-acid biosynthesis) in Yersinia enterocolitica serotype O:8 / biotype 1B (strain NCTC 13174 / 8081).
